Curated chemical-gene interactions, Comparative Toxicogenomics Database
Organism: Sus scrofa

Interactions in context:
- [the compound results in increased uptake of Calcium] which results in increased activity of NOS3 protein (PMID 20144727)

Compound: embelin (MeSH C010945)
